antimony trioxide
Homo sapiens, Comparative Toxicogenomics Database, MeSH C037554

Antimony trioxide affects the localization of protein:
- PML, SUMO1 (PMID 9834237)

Antimony trioxide results in increased degradation of protein mutant form:
- PML, RARA (PMID 9834237)

Antimony trioxide results in increased expression of protein:
- ITGAM (PMID 16112521)

Antimony trioxide results in increased activity of protein:
- MAPK8 (PMID 16112521)

Antimony trioxide results in increased cleavage of protein:
- PARP1 (PMID 16112521)

Interactions in context:
- antimony trioxide inhibits the reaction [Acetylcholine results in increased activity of [CHRNA4 protein co-treated with CHRNB2 protein]] (PMID 22750351)
- [antimony trioxide co-treated with Buthionine Sulfoximine] results in decreased expression of MAPK8 protein (PMID 16112521)
- Buthionine Sulfoximine promotes the reaction [antimony trioxide results in increased activity of MAPK8 protein] (PMID 16112521)
- Glutathione deficiency promotes the reaction [antimony trioxide results in increased activity of MAPK8 protein] (PMID 16112521)
- Glutathione deficiency promotes the reaction [antimony trioxide results in increased cleavage of PARP1 protein] (PMID 16112521)
- antimony trioxide promotes the reaction [SUMO1 protein binds to PML protein] (PMID 9834237)
